CFL1 (cofilin 1 (non-muscle))
Signalling relations curated in SPIKE. Organism: Homo sapiens.

Upstream: LIMK1 activates (+) CFL1 by phosphorylation [Friede 1994, PMID 8079118]
Upstream: LIMK2 activates (+) CFL1 by phosphorylation [Friede 1994, PMID 8079118]
Downstream: CFL1 inhibits (-) Actin by physical interaction, acting on ACTC1 [Mannherz 2007, PMID 17196218]
Interacts with: ACTC1 (IP) [PMID 16713569]; SSH2 (IP) [PMID 16713569]; LIMK1 (IP) [PMID 16713569, 17853892]; MYCBP (IP) [PMID 16169070, 16713569]; TAGLN (Y2H) [PMID 17145710, 17353931]; TSN (IP) [PMID 16713569]; TPI1 (IP) [PMID 16713569]; TRIP10 (IP) [PMID 16713569]; CAP1 (IP) [PMID 16713569]; ACTA2 (IP) [PMID 16713569]; SSH1 (IP) [PMID 16713569]; SSH3 (IP) [PMID 16713569]; ACTG1 (IP) [PMID 16189514, 16713569]; ACTB (IP) [PMID 16189514, 16713569]; ATXN1 (IP) [PMID 16713569]; AMY1C (Y2H) [PMID 16169070]; PANK1 (IP) [PMID 16713569]; WTAP (IP) [PMID 16713569]; GRB2 (Y2H) [PMID 17145710]; HARS1 (IP) [PMID 16713569]; H2AX (IP) [PMID 20000738]; HEMK2 (IP) [PMID 16713569]; HSPH1 (IP) [PMID 16713569]; YWHAG [PMID 15598710]; YWHAZ (Y2H) [PMID 12361576, 17145710]
Interacts with: ATP1A1 (IP) [PMID 16713569]; PLD1 [PMID 17853892]; PLD2 (IP) [PMID 17853892]; ACTA1 (IP) [PMID 16713569]; TWF1 (IP) [PMID 16713569]; KCTD5 (IP) [PMID 16713569]